Biosynthesis of soraphen A in Sorangium cellulosum

Organism: Sorangium cellulosum (NCBI taxon 56)
Biosynthetic class: PKS, Type I
Locus: U24241.2. Evidence linking the locus to the compound: Heterologous expression
Annotation: completeness complete, quality questionable.

Compounds
- soraphen A: C29H44O8, 520.3036 Da; SMILES C[C@H]1/C=C/[C@H]([C@H](CCCC[C@H](OC(=O)[C@H]([C@@]2([C@@H]([C@H]([C@@H]([C@H]1O2)C)O)OC)O)C)C3=CC=CC=C3)OC)OC; bioactivity: antifungal; database ids pubchem:5281897

Genes, in cluster order
- AAK19886.1 (309 aa, + strand): unknown
- AAK19887.1 (1567 aa, + strand): unknown
- sorE (AAK19892.1; 463 aa, - strand): acyl-CoA dehydrogenase. role: precursor biosynthesis; domains Acyl-CoA_dh_N, Acyl-CoA_dh_M, Acyl-CoA_dh_1
- sorD (AAK19885.1; 293 aa, - strand): dehydrogenase. role: precursor biosynthesis
- sorC (AAK19884.1; 863 aa, - strand): putative methoxymalonyl-CoA synthase. role: precursor biosynthesis; domain order PKS_AT - PCP
- sorR (AAK19893.1; 153 aa, + strand): reductase. role: tailoring
- sorA (AAK19883.1; 6315 aa, + strand): soraphen polyketide synthase A. role: scaffold biosynthesis; domain order ACP - PKS_KS(Hybrid-KS) - PKS_AT - PKS_AT - PKS_KR - PKS_PP - PKS_KS(Modular-KS) - PKS_AT - PKS_DH - PKS_ER - PKS_KR - ACP - PKS_KS(Modular-KS) - PKS_AT - PKS_DH - PKS_ER - PKS_KR - PKS_PP - PKS_Docking_Cterm
- sorB (AAA79984.2; 8817 aa, + strand): soraphen polyketide synthase B. role: scaffold biosynthesis; domain order PKS_Docking_Nterm - PKS_KS(Modular-KS) - PKS_AT - PKS_KR - PKS_PP - PKS_KS(Modular-KS) - PKS_AT - PKS_DH - PKS_ER - PKS_KR - PKS_PP - PKS_KS(Modular-KS) - PKS_AT - PKS_KR - PKS_PP - PKS_KS(Modular-KS) - PKS_AT - PKS_KR - PKS_PP - PKS_KS(Modular-KS) - PKS_AT - PKS_DH - PKS_KR - PKS_PP - Thioesterase
- AAK19888.1 (143 aa, + strand): unknown
- sorM (AAK19894.1; 346 aa, + strand): O-methyltransferase. role: tailoring; domain order oMT
- AAK19889.1 (663 aa, - strand): unknown
- AAK19890.1 (502 aa, + strand): beta-mannanase
- AAK19891.1 (335 aa, + strand): xylanse-arabinofuranosidase bifunctional enzyme

Assembly line
Module 1 on sorA (PKS modular): ketosynthase - acyltransferase - ketoreductase (stereochemistry B) - ACP
Module 2 on sorA (PKS modular): ketosynthase - acyltransferase - ketoreductase (stereochemistry A) - dehydratase - enoylreductase - ACP
Module 3 on sorA (PKS modular): ketosynthase - acyltransferase - ketoreductase (stereochemistry A) - dehydratase - enoylreductase - ACP
Module 4 on sorB (PKS modular): ketosynthase - acyltransferase - ketoreductase (stereochemistry B) - ACP
Module 5 on sorB (PKS modular): ketosynthase - acyltransferase - ketoreductase (stereochemistry A) - dehydratase - enoylreductase - ACP
Module 6 on sorB (PKS modular): ketosynthase - acyltransferase - ketoreductase (stereochemistry B) - ACP
Module 7 on sorB (PKS modular): ketosynthase - acyltransferase - ketoreductase (stereochemistry B) - ACP
Module 8 on sorB (PKS modular): ketosynthase - acyltransferase - ketoreductase (stereochemistry B) - dehydratase - ACP

References: PMID 12039053